Alternate Carbon Metabolism in an organism that the file does not name
Subsystem of Published model iPP668, a genome-scale metabolic model of an organism that the file does not name. It holds 27 reactions.
The model file names no subsystems; reactions are grouped by the subsystem or pathway that their identifiers have in BiGG, VMH, KEGG or MetaCyc, so a group may be only a fragment of its pathway.

1. 1 3 beta glucan synthase
   udpg → 13BDglcn + h + udp  (cytoplasm)

2. 1 6 beta glucan synthase
   udpg → 16BDglcn + h + udp  (cytoplasm)

3. 2 deoxyglucose 6 phosphatase, EC 3.1.3.68
   2doxg6p + h2o → 2dglc + pi  (cytoplasm)

4. Acetaldehyde condensation
   2 acald → actn-R  (cytoplasm)

5. Aldehyde dehydrogenase (acetaldehyde, NADP), EC 1.2.1.-, 1.2.1.4, 1.2.1.5
   acald + h2o + nadp → ac + 2 h + nadph  (cytoplasm)

6. Deoxyribokinase, EC 2.7.1.15
   atp + drib → 2dr5p + adp + h  (cytoplasm)

7. Glucan 1 4 alpha glucosidase  vacuole
   glycogen + h2o → glc-D  (vacuole)

8. Glycogen synthase  UDPGlc
   udpg → glycogen + h + udp  (cytoplasm)

9. Glucan 1 4 alpha glucosidase
   glycogen + h2o → glc-D  (cytoplasm)

10. Glycogen  starch  synthase
   h2o + udpg → 14glun + h + udp  (cytoplasm)

11. Hexokinase (D-mannose:ATP), EC 2.7.1.1, 2.7.1.7
   atp + man → adp + h + man6p  (cytoplasm)

12. Mannose-6-phosphate isomerase, EC 5.3.1.8
   man6p ⇌ f6p  (cytoplasm)

13. Phosphomannomutase, EC 5.4.2.8
   man1p ⇌ man6p  (cytoplasm)

14. Hexokinase (D-fructose:ATP), EC 2.7.1.1, 2.7.1.4
   atp + fru → adp + f6p + h  (cytoplasm)

15. Phosphofructokinase, EC 2.7.1.11, 2.7.1.144, 2.7.1.56
   atp + tag6p-D → adp + h + tagdp-D  (cytoplasm)

16. Phosphoglucomutase, EC 5.4.2.2, 5.4.2.5, 5.4.2.8
   g1p ⇌ g6p  (cytoplasm)

17. Alpha,alpha-trehalose-phosphate synthase (UDP-forming), EC 2.4.1.15
   g6p + udpg → h + tre6p + udp  (cytoplasm)

18. Trehalose-phosphatase, EC 3.1.3.12
   h2o + tre6p → pi + tre  (cytoplasm)

19. Alpha,alpha-trehalase, EC 3.2.1.28
   h2o + tre → 2 glc-D  (cytoplasm)

20. Phosphopentomutase, EC 5.4.2, 5.4.2.2, 5.4.2.7
   r1p ⇌ r5p  (cytoplasm)

21. Ribokinase, EC 2.7.1.15
   atp + rib-D → adp + h + r5p  (cytoplasm)

22. L sorbitol dehydrogenase  L sorbose producing, EC 1.1.1.14
   nad + sbt-L → h + nadh + srb-L  (cytoplasm)

23. Taurine dioxygenase, EC 1.14.11.17
   akg + o2 + taur → aacald + co2 + h + so3 + succ  (cytoplasm)

24. UDPglucose 4-epimerase, EC 5.1.3.2
   udpg ⇌ udpgal  (cytoplasm)

25. Xylulokinase, EC 2.7.1.17
   atp + xylu-D → adp + h + xu5p-D  (cytoplasm)

26. Glycerol-3-phosphatase, EC 3.1.3.2, 3.1.3.21
   glyc3p + h2o → glyc + pi  (cytoplasm)

27. Glycerol kinase, EC 2.7.1.30
   atp + glyc → adp + glyc3p + h  (cytoplasm)